3-phosphoinositide biosynthesis (part 1 of 2)

Organism: Homo sapiens
Source: HumanCyc 17.1

Reaction steps (part 1 of 2):
1. myo-inositol + a CDP-diacylglycerol => H+ + CMP + an L-1-phosphatidyl-inositol (EC 2.7.8.11; 2.7.8.11-RXN)
   enzyme: phosphatidylinositol synthase, encoded by CDIPT; activated by Mn2+, Mg2+; inhibited by Zn2+, phosphate, Ca2+, diphosphate; located in endoplasmic reticulum membrane; evidence: experimental, PMID 8110188, 9407135. Note: The mammalian CDP-diacylglycerol--inositol 3-phosphatidyltransferase catalyzes the condensation of CDP-diacylglycerol and myo-inositol to form phosphatidylinositol and CMP. It is a member of the CDP-alcohol phosphatidyl transferase class-I family, and is an integral membrane protein found on the cytoplasmic side of the endoplasmic reticulum and the Golgi apparatus which is present in all mammalian cells [PMID 9370331]. The enzyme was purified from the microsomal fraction of human placenta and characterized [PMID 8110188]. Alternative splicing of this gene results in multiple transcript variants and protein isoforms.
2. an L-1-phosphatidyl-inositol + ATP => ADP + H+ + a 1-phosphatidyl-1D-myo-inositol 3-phosphate (EC 2.7.1.137; 1-PHOSPHATIDYLINOSITOL-3-KINASE-RXN)
   enzyme: Phosphatidylinositol 3-kinase catalytic subunit type 3, encoded by PIK3C3
   enzyme: Phosphatidylinositol-4,5-bisphosphate 3-kinase catalytic subunit gamma isoform, encoded by PIK3CG. Note: A cDNA encoding the phosphatidylinositol 3 kinase catalytic subunit p110γ was isolated, and the protein was expressed in Sf9 cells as a GST-fusion. The recombinant protein was purified and characterized [PMID 7624799]. The protein was clearly different from the class IA subunits, as it did not bind to p85 regulatory subunits. It was subsequently shown that p100γ is an important modulator of extracellular signals, including those elicited by E-cadherin-mediated cell-cell adhesion, which plays an important role in maintenance of the structural and functional integrity of epithelia [PMID 11756422]. In addition to its role in promoting assembly of adherens junctions, the protein is thought to play a pivotal role in the regulation of cytotoxicity in NK cells. The HS02818 gene is located in a commonly deleted segment of chromosome 7 previously identified in myeloid leukemias [PMID 11756194].
   enzyme: phosphatidylinositol 3-kinase, encoded by PIK3C3 + PIK3R4; activated by Mn2+; inhibited by wortmanin; evidence: experimental, PMID 7628435. Note: The class 3 phosphatidylinositol 3-kinase is different from the kinases in the other classes in the fact that it can only phosphorylate a 1-phosphatidyl-1D-myo-inositol. The mammalian enzyme shares extensive sequence homology with the Vps34p protein from Saccharomyces cerevisiae. The yeast enzyme was originally identified as part of the molecular complex responsible for the control of intracellular protein trafficking [PMID 1988155]. The protein is tightly associated with Vps15p, a 160 kDa protein serine/threonine kinase [PMID 8387919]. Vps15p is responsible for the membrane localization of Vps34p and activation of its lipid kinase activity. The human enzyme, like class 1 enzymes, is a heterodimer composed of one catalytic subunit and one regulatory subunit. However, unlike the class 1 enzymes it does not bind to the 85 kDa regulatory subunits, but to a 150 kDa subunit, encoded by the HS03788 gene, which is highly homologous to Vps15p [PMID 7628435]. The mammalian enzyme was initially recognized and partially purified from bovine tissues [PMID 7922325]. The human gene was subsequently cloned and expressed as a GST-fused protein in Jurkat 6 and HL60 [PMID 7628435]. The enzyme requires Mn2+, which can not be substituted by Mg2+.
3. a 1-phosphatidyl-1D-myo-inositol 3-phosphate + ATP => ADP + H+ + 1-phosphatidyl-1D-myo-inositol 3,5-bisphosphate (EC 2.7.1.150; 2.7.1.150-RXN)
   enzyme: phosphatidylinositol-3-phosphate 5-kinase, encoded by PIKFYVE; evidence: experimental, PMID 17956977. Note: Phosphatidylinositol-3,5 bisphosphosphate is vital in the differentiation and development of multicellular organisms. This compound is synthesized from a 1-phosphatidyl-1D-myo-inositol 3-phosphate only by the very large enzyme, FYVE finger-containing phosphoinositide kinase. A knockout of this enzyme or its associated regulator Vac14 is lethal [PMID 17956977]. In addition to a C-terminally positioned catalytic domain, this protein harbors a FYVE finger domain, which is essential for targeting the protein to phosphatidyl-inositol 3-phosphate located within intracellular membranes [PMID 11706043]. The protein forms a complex with the regulator Vac14 (ArPIKfyve) and the phosphatidylinositol 3,5-bisphosphate 5-phosphatase (Sac3 or FIG4) [PMID 17556371, 18950639]. Mutations in the HS03825 gene are associated with François-Neetens mouchetée fleck corneal dystrophy [PMID 15902656].
   follows step 4
4. H2O + 1-phosphatidyl-1D-myo-inositol 3,5-bisphosphate => phosphate + a 1-phosphatidyl-1D-myo-inositol 3-phosphate (EC 3.1.3.-; RXN-10938)
   enzyme: phosphatidylinositol 3,5-bisphosphate 5-phosphatase, encoded by SACM1L; located in endoplasmic reticulum membrane; evidence: experimental, PMID 14527956. Note: The mammalian counterpart of the yeast SAC1 gene was initially identified in rat [PMID 10887188]. The rat enzyme is a ubiquitously expressed 65-kDa integral membrane protein of the endoplasmic reticulum. The human gene has been localized within the common eliminated region 1 (C3CER1) in 3p21.3 [PMID 11352561]. The Human cDNA was amplified from brain mRNA library and used to generate a GST fusion construct. The recombinant protein was expressed in S. pombe and purified [PMID 14527956]. The human gene was able to complement a yeast Sac1 mutant, and catalyzed in vitro the same reactions as the yeast protein. It was shown that the human protein binds in vivo to the coatomer I (COPI) complex. Mutant version of the protein, which lacked either the phosphatase function or a putative COPI interaction signal, accumulated in the Golgi apparatus [PMID 14527956].
   enzyme: Polyphosphoinositide phosphatase, encoded by FIG4
   enzyme: phosphatidylinositol 3,5-bisphosphate 5-phosphatase, encoded by FIG4; evidence: experimental, PMID 17556371
5. an L-1-phosphatidyl-inositol + ATP => ADP + H+ + a 1-phosphatidyl-1D-myo-inositol 4-phosphate (EC 2.7.1.67; 1-PHOSPHATIDYLINOSITOL-KINASE-RXN)
   enzyme: phosphatidylinositol 4-kinase, encoded by PI4K2B; located in endoplasmic reticulum membrane; evidence: experimental, PMID 12324459. Note: Phosphatidylinositol 4-kinases generate phosphatidylinositol 4-phosphate (PIP), the immediate precursor of important signaling and scaffolding molecules such as phosphatidylinositol 4,5-bisphosphate (PIP2), phosphatidylinositol 3,4-bisphosphate, and D-myo-inositol (1,4,5)-trisphosphate [PMID 11281854]. Two forms of mammalian phosphatidylinositol 4-kinase, named phosphatidylinositol 4 kinase alpha and phosphatidylinositol 4-kinase beta (known as type III isoforms) are present in the cytosol, Golgi, and endoplasmic reticulum, and are implicated in vesicular trafficking. Two additional forms, named phosphatidylinositol 4-kinase type 2-alpha and phosphatidylinositol 4-kinase type-2 beta, account for most of the activity in the plasma membranes [PMID 9148941] and play a role in cell signaling, cytoskeletal rearrangements, cell motility and in microbial pathogenicity [PMID 1834120]. Unlike phosphatidylinositol 4-kinase type 2-alpha, which is tightly assiciated with the membrane and primarily found in the Golgi, phosphatidylinositol 4-kinase type-2 beta is primarily cytosolic, and it associates only peripherally with plasma membranes, endoplasmic reticulum, and the Golgi. The enzyme is much less active when in the cytoplam. Microsome-bound enzyme was found to be 16 times more active than cytosolic enzyme, indicating that membrane recruitment is an important mechanism for activation. Once membrane-bound, the enzyme is as active as membrane-associated phosphatidylinositol 4-kinase type 2-alpha and has essentially identical kinetic properties [PMID 12324459]. Recruitment to membrane ruffles is promoted by platelet-derived growth factor. Overexpression of the constitutively active RacV12 induces membrane ruffling, increases enzyme translocation to the plasma membrane, and stimulates its activity [PMID 12324459].
   enzyme: phosphatidylinositol 4-kinase, encoded by PI4K2A; inhibited by adenosine; evidence: experimental, PMID 11279162. Note: Phosphatidylinositol 4-kinases generate phosphatidylinositol 4-phosphate (PIP), the immediate precursor of important signaling and scaffolding molecules such as phosphatidylinositol 4,5-bisphosphate (PIP2), phosphatidylinositol 3,4-bisphosphate, and D-myo-inositol (1,4,5)-trisphosphate [PMID 11281854]. Two forms of mammalian phosphatidylinositol 4-kinase, named phosphatidylinositol 4 kinase alpha and phosphatidylinositol 4-kinase beta (known as type III isoforms) are present in the cytosol, Golgi, and endoplasmic reticulum, and are implicated in vesicular trafficking. Two additional forms, named phosphatidylinositol 4-kinase type 2-alpha and phosphatidylinositol 4-kinase type-2 beta, account for most of the activity in the plasma membranes [PMID 9148941] and play a role in cell signaling, cytoskeletal rearrangements, cell motility and in microbial pathogenicity [PMID 1834120]. phosphatidylinositol 4-kinase type 2-alpha is tightly assiciated with the membrane and primarily found in the Golgi [PMID 11244087]. The protein was partially purified, and protein sequence data was used to identify a cDNA [PMID 11279162].
   enzyme: phosphatidylinositol 4 kinase, encoded by PI4KA; evidence: experimental, PMID 9148941. Note: Phosphatidylinositol 4-kinases generate phosphatidylinositol 4-phosphate (PIP), the immediate precursor of important signaling and scaffolding molecules such as phosphatidylinositol 4,5-bisphosphate (PIP2), phosphatidylinositol 3,4-bisphosphate, and D-myo-inositol (1,4,5)-trisphosphate [PMID 11281854]. Two forms of mammalian phosphatidylinositol 4-kinase, named phosphatidylinositol 4 kinase alpha and phosphatidylinositol 4-kinase beta (known as type III isoforms) are present in the cytosol, Golgi, and endoplasmic reticulum, and are implicated in vesicular trafficking. Two additional forms, named phosphatidylinositol 4-kinase type 2-alpha and phosphatidylinositol 4-kinase type-2 beta, account for most of the activity in the plasma membranes [PMID 9148941] and play a role in cell signaling, cytoskeletal rearrangements, cell motility and in microbial pathogenicity [PMID 1834120]. phosphatidylinositol 4 kinase alpha is mostly membrane-bound and located at the endoplasmic reticulum Neither this isoform or phosphatidylinositol 4-kinase beta accounts for the major activity detected in the lysosomes and plasma membrane fraction, which is attributed to type II enzymes [PMID 9148941]. This protein is highly homologous to the yeast STT4 enzyme. Several splice variations have been observed, vaying between 97 and 180 kDa. The 97 kDa form was overexpressed in Sf9 insect cells and was predominantly associated with the particulate fraction [PMID 9148941].
   enzyme: phosphatidylinositol 4-kinase, encoded by PI4KB; inhibited by wortmanin; evidence: experimental, PMID 9148941. Note: Phosphatidylinositol 4-kinases generate phosphatidylinositol 4-phosphate (PIP), the immediate precursor of important signaling and scaffolding molecules such as phosphatidylinositol 4,5-bisphosphate (PIP2), phosphatidylinositol 3,4-bisphosphate, and D-myo-inositol (1,4,5)-trisphosphate [PMID 11281854]. Two forms of mammalian phosphatidylinositol 4-kinase, named phosphatidylinositol 4 kinase alpha and phosphatidylinositol 4-kinase beta (known as type III isoforms) are present in the cytosol, Golgi, and endoplasmic reticulum, and are implicated in vesicular trafficking. Two additional forms, named phosphatidylinositol 4-kinase type 2-alpha and phosphatidylinositol 4-kinase type-2 beta, account for most of the activity in the plasma membranes [PMID 9148941] and play a role in cell signaling, cytoskeletal rearrangements, cell motility and in microbial pathogenicity [PMID 1834120]. phosphatidylinositol 4-kinase beta is found mostly in the cytosol and is also present in the Golgi region. The messenger RNA was ubiquitously expressed in various tissues, while relatively higher expression was observed in heart, skeletal muscle and testis [PMID 9405938]. Neither this isoform nor phosphatidylinositol 4 kinase alpha accounts for the major activity detected in the lysosomes and plasma membrane fraction, which is attributed to type II enzymes [PMID 9148941]. This protein is highly homologous to the yeast PIK1 enzyme [PMID 9405935]. It is sensitive to wortmannin. The gene has been cloned and expressed in E. coli cells as a 120 kDa GST-fusion. The overexpressed protein was found predominantly in the soluble fraction [PMID 9148941]. It was suggested that this isoform plays a role in the endocytosis of muscarinic cholinergic receptors (mAChRs) [PMID 9584208].
   enzyme: phosphatidylinositol 4-kinase, catalytic, alpha polypeptide isoform 1, gene not recorded; located in Golgi-associated vesicle
   follows step 1
6. a 1-phosphatidyl-1D-myo-inositol 4-phosphate + ATP => ADP + a 1-phosphatidyl-1D-myo-inositol 4,5-bisphosphate + H+ (EC 2.7.1.68; 2.7.1.68-RXN)
   enzyme: phosphatidylinositol 4 phosphate 5 kinase, encoded by PIP5K1C; activated by a 2,3,4-saturated L-phosphatidate (allosteric); evidence: experimental, PMID 9535851. Note: Phosphatidylinositol-4-phosphate 5-kinases (PIP5K) synthesize phosphatidylinositol-4,5-bisphosphate, a key precursor in phosphoinositide signaling that also regulates some proteins (including phospholipase D and many actin-binding proteins) and cellular processes directly [PMID 8063770, 8010739]. Multiple PIP5K isoforms have been purified and biochemically characterized [PMID 8869744]. The best characterized isoforms are erythroid enzymes. PIP5K enzymes used to be classified as type I (PIP5KI, 68-kDa) and type II (PIP5KII, 53-kDa). However, later work proved that the type II enzyme is actually a phosphatidylinositol-5-phosphate 4-kinase [PMID 9367159]. The PIP5K family comprises three isoforms: α, β and γ (encoded by the (HS07047, HS02982 and HS02710 genes), including three splice variants of the γ isoform (γ87, γ90 and γ93). It is assumed that each PIP5K isozyme or splicing variant is activated in a tempo-spatially different manner [PMID 17827707]. In HeLa cells, PIP5K-Iγ87 was identified as the source for PLCγ-mediated IP3 production [PMID 15611330]. In mast cells, the β- and γ-isoforms of type I PIP5K were shown to regulate distinct stages of Ca2+ signaling [PMID 19549683]. The HS02710 gene, encoding the γ isoform, was the last to be cloned [PMID 9535851]. The gene was cloned into adenovirus and expressed in COS7 cells. The amino acid sequence of the central portion of this isoform shows approximately 80% identity with those of the α and β isoforms. Three different splice forms have been reported [PMID 9535851, 14741049] The γ isoform is the most markedly stimulated by phosphatidic acid from all isoforms [PMID 9535851]. This form was shown to target and regulates focal adhesions [PMID 12422220, 12422219]. The tissue distribution of the γisoform differed from those of the the other isoforms, being restricted to the brain, lung, and kidneys [PMID 9535851].
   enzyme: phosphatidylinositol-4-phosphate 5-kinase, encoded by PIP5K1B; activated by a 2,3,4-saturated L-phosphatidate; evidence: experimental, PMID 9535851. Note: Phosphatidylinositol-4-phosphate 5-kinases (PIP5K) synthesize phosphatidylinositol-4,5-bisphosphate, a key precursor in phosphoinositide signaling that also regulates some proteins (including phospholipase D and many actin-binding proteins) and cellular processes directly [PMID 8063770, 8010739]. Multiple PIP5K isoforms have been purified and biochemically characterized [PMID 8869744]. The best characterized isoforms are erythroid enzymes. PIP5K enzymes used to be classified as type I (PIP5KI, 68-kDa) and type II (PIP5KII, 53-kDa). However, later work proved that the type II enzyme is actually a phosphatidylinositol-5-phosphate 4-kinase [PMID 9367159]. The PIP5K family comprises three isoforms: α, β and γ (encoded by the (HS07047, HS02982 and HS02710 genes), including three splice variants of the γ isoform (γ87, γ90 and γ93). It is assumed that each PIP5K isozyme or splicing variant is activated in a tempo-spatially different manner [PMID 17827707]. In HeLa cells, PIP5K-Iγ87 was identified as the source for PLCγ-mediated IP3 production [PMID 15611330]. In mast cells, the β- and γ-isoforms of type I PIP5K were shown to regulate distinct stages of Ca2+ signaling [PMID 19549683]. Partial cDNAs obtained for the PIP5KIβ isoform established that it is encoded by the HS02982 gene (then known as STM7) [PMID 8955136]. The gene is subject to alternative splicing and developmental control [PMID 8841185, 9177790]. Mutations in the gene have been linked to the Friedreich's ataxia disease [PMID 7581382, 8841185]. The gene was cloned and expressed in COS7 cells. Among all three isoforms the β isoform has the greatest V max value for the kinase activity [PMID 9535851].
   enzyme: phosphatidylinositol 4 phosphate 5 kinase, gene not recorded
   enzyme: phosphatidylinositol 4-kinase, catalytic, alpha polypeptide isoform 1, gene not recorded; located in Golgi-associated vesicle
   enzyme: Phosphatidylinositol-4-phosphate 5-kinase-like protein 1, encoded by PIP5KL1
   enzyme: phosphatidylinositol-4-phosphate 5-kinase, encoded by PIP5K1A; activated by heparin, a 1,2-diacyl-sn-glycerol-3-phosphate, spermine; evidence: experimental, PMID 2170402. Note: Phosphatidylinositol-4-phosphate 5-kinases (PIP5K) synthesize phosphatidylinositol-4,5-bisphosphate, a key precursor in phosphoinositide signaling that also regulates some proteins (including phospholipase D and many actin-binding proteins) and cellular processes directly [PMID 8063770, 8010739]. Multiple PIP5K isoforms have been purified and biochemically characterized [PMID 8869744]. The best characterized isoforms are erythroid enzymes. PIP5K enzymes used to be classified as type I (PIP5KI, 68-kDa) and type II (PIP5KII, 53-kDa). However, later work proved that the type II enzyme is actually a phosphatidylinositol-5-phosphate 4-kinase [PMID 9367159]. The PIP5K family comprises three isoforms: α, β and γ (encoded by the (HS07047, HS02982 and HS02710 genes), including three splice variants of the γ isoform (γ87, γ90 and γ93). It is assumed that each PIP5K isozyme or splicing variant is activated in a tempo-spatially different manner [PMID 17827707]. In HeLa cells, PIP5K-Iγ87 was identified as the source for PLCγ-mediated IP3 production [PMID 15611330]. In mast cells, the β- and γ-isoforms of type I PIP5K were shown to regulate distinct stages of Ca2+ signaling [PMID 19549683]. PIP5KI has been purified from human and bovine erythrocyte membranes [PMID 2170402, 8157686]. The enzyme is stimulated by phosphatidate [PMID 815686]. A cDNA encoding PIP5KIα has been isolated from human brain and expressed in bacteria, and the recombinant protein was active [PMID 8955136]. The HS07047 gene has been located on chromosome 1 [PMID 10828584].
   enzyme: Phosphatidylinositol-5-phosphate 4-kinase type-2 beta, encoded by PIP4K2B; located in cytoplasm

Identifier: PWY-6352
Synonyms: phosphatidylinositol-3,4-bisphosphate biosynthesis; phosphatidylinositol-3,4,5-triphosphate biosynthesis; phosphatidylinositol 3-phosphate biosynthesis
Pathway class: Phospholipid Biosynthesis
Evidence: computational, experimental
References: PMID 8086005

Summary:
Phosphoinositides play a key role in signal transduction, transmitting signals from the cell surface to modulate intracellular processes. One well known phosphoinositide pathway produces the secondary messengers D-myo-inositol (1,4,5)-trisphosphate and diacylglycerol and is described in D-myo-inositol (1,4,5)-trisphosphate biosynthesis. The 3-phosphoinositide pathway described here is another one of the major pathways of intracellular signal transduction. At the center of this pathway are the phosphatidylinositol 3-kinases (PI 3-kinases), enzymes that produce the monophosphate phosphatidylinositol 3-phosphate, the bisphosphate phosphatidylinositol 3,4-bisphosphate and the trisphosphate phosphatidylinositol 3,4,5-trisphosphate, all important compounds in signaling cascades that influences a wide variety of cellular functions. The 3-phosphoinositide pathway has been implicated in growth factor-dependent mitogenesis, membrane ruffling and glucose uptake, cell proliferation, oncogenic transformation, cell survival, cell migration, and intracellular protein trafficking. [PMID 8086005]. Some of the products of the PI 3-kinases, namely phosphatidylinositol 3,4-bisphosphate and the trisphosphate phosphatidylinositol 3,4,5-trisphosphate, are almost absent in quiescent cells but are produced rapidly upon stimulation by a variety of factors, suggesting a likely function as second messengers. In addition, these compounds do not seem to be substrates for phospholipases C [PMID 2553693], and it has been proposed that they may act via the activation of certain protein kinases such as Akt/RAC/PKB and certain protein kinase C isoforms [PMID 8181054, 7798235]. The enzymes responsible for the generation of 3' phosphoinositides, phosphatidylinositol 3-kinases, have been assigned to three classes based on structural similarity, substrate specificity, and probable mechanism of activation [PMID 9247130]. Class I is composed of heterodimeric enzymes, each containing one catalytic subunit, encoded by HS04527, HS00644, HS02818 or HS10353, and one regulatory subunit, encoded by HS07270, HS02779, HS04135, HS13887 or HS16294. Even though all class I enzymes can phosphorylate in vitro phosphatidylinositol, a 1-phosphatidyl-1D-myo-inositol 4-phosphate and a 1-phosphatidyl-1D-myo-inositol 4,5-bisphosphate, only the later is beleived to be the in vivo substrate (EC 2.7.1.153). Class II enzymes are monomeric proteins that are distinguished by a carboxy-terminal C2 (CalB) Ca2+-binding domain [PMID 9632630], and are encoded by HS00315, HS05725 and HS06583. They accept several types of substrates, and are the only mammalian enzyme thought to catalyze EC 2.7.1.154. Class III enzymes are heterodimeric, composed of a catalytic subunit (HS01275) and a regulatory subunit (HS03788). These enzymes, which are homologs of the yeast Vps34p protein, can only phosphorylate a 1-phosphatidyl-1D-myo-inositol (EC 2.7.1.137).
